Left side:
- L-lysyl-L-lysine [Lys-Lys(2+)] (outside): CHEBI:229956; formula C12H28N4O3, charge 2; SMILES [NH3+]CCCC[C@H](NC(=O)[C@@H]([NH3+])CCCC[NH3+])C(=O)[O-]
Right side:
- L-lysyl-L-lysine [Lys-Lys(2+)] (inside): CHEBI:229956; formula C12H28N4O3, charge 2; SMILES [NH3+]CCCC[C@H](NC(=O)[C@@H]([NH3+])CCCC[NH3+])C(=O)[O-]
Reaction SMILES (left to right): [NH3+]CCCC[C@H](NC(=O)[C@@H]([NH3+])CCCC[NH3+])C(=O)[O-]>>[NH3+]CCCC[C@H](NC(=O)[C@@H]([NH3+])CCCC[NH3+])C(=O)[O-]
Status: approved, transport across a membrane, chemically balanced.

Enzymes curated in Swiss-Prot (6 proteins, 6 organisms):
- Homo sapiens (Human): MFSD1, Lysosomal dipeptide transporter MFSD1 (Q9H3U5; experimental; PMID:38507452)
- Bos taurus (Bovine): MFSD1, Lysosomal dipeptide transporter MFSD1 (Q1JQC1; by similarity)
- Danio rerio (Zebrafish) (Brachydanio rerio): mfsd1, Lysosomal dipeptide transporter MFSD1 (Q32LQ6; by similarity)
- Gallus gallus (Chicken): MFSD1, Lysosomal dipeptide transporter MFSD1 (Q5ZIT9; by similarity)
- Mus musculus (Mouse): Mfsd1, Lysosomal dipeptide transporter MFSD1 (Q9DC37; by similarity)
- Pongo abelii (Sumatran orangutan) (Pongo pygmaeus abelii): MFSD1, Lysosomal dipeptide transporter MFSD1 (Q5R8G5; by similarity)

Literature: PMID:38507452

These participants make up RHEA:79403: L-lysyl-L-lysine(out) = L-lysyl-L-lysine(in)
Specific form of: L-alpha-aminoacyl-L-lysine(out) = L-alpha-aminoacyl-L-lysine(in) (RHEA:79383); L-lysyl-L-alpha-amino acid(out) = L-lysyl-L-alpha-amino acid(in) (RHEA:79387)
